Ortholog: tRNA(cytosine8) deaminase
KEGG ortholog K16930
Symbol: cdat8
EC: 3.5.4.35

## Reactions catalysed
tRNA cytosine + H2O <=> tRNA uridine + Ammonia (R10232)
